A KEGG ortholog group

Reactions catalysed:
  Propan-2-ol + NAD+ <=> Acetone + NADH + H+ (R10703)

Pathways:
  Butanoate metabolism (map00650)
  Metabolic pathways (map01100)

Name of this ortholog: alcohol dehydrogenase
KEGG ortholog K18369
Symbol: adh2
EC: 1.1.1.-

Cross-references:
  COG: COG1063

References:
  Kotani T et al. Propane monooxygenase and NAD+-dependent secondary alcohol dehydrogenase in propane metabolism by Gordonia sp. strain TY-5. J Bacteriol 185:7120-8 (2003) doi:10.1128/JB.185.24.7120-7128.2003
